Organism: Homo sapiens
Category: Drug Action

Summary
Amprenavir is a protease inhibitor with activity against Human Immunodeficiency Virus Type 1 (HIV-1). The HIV virus binds and penetrates host cell. Viral RNA is transcribed into viral DNA via reverse transcriptase. Viral DNA enters the host nucleus and is integrated into the host DNA via integrase. The DNA is then transcribed, creating viral mRNA. Viral mRNA is translater into the gag-pol polyprotein. HIV protease is synthesized as part of the Gag-pol polyprotein, where Gag encodes for the capsid and matrix protein to form the outer protein shell, and Pol encodes for the reverse transcriptase and integrase protein to synthesize and incorporate its genome into host cells. HIV-1 protease cleaves the Gag-pol polyprotein into 66 molecular species, including HIV-1 protease, integrase, and reverse transcriptase. Amprenavir inhibits HIV-1 protease. This inhibition prevents the HIV virion from fully maturing and becoming infective. Using the lipid bilayer of the host cell, a virus is formed and released. The inhibition of HIV-1 protease prevents the necessary molecular species from forming, therefore preventing maturation and activation of viral particles. This forms immature, non-infectious viral particles, therefore, Amprenavir prevents the virus from reproducing.

Compounds and other labels in the diagram
Amprenavir; Inhibition; Magnesium; Protein; Reverse Transcriptase

References
PMID 23754941, PMID 34861941, PMID 17849388, PMID 10390223, PMID 10436772, PMID 29126136

Pathway: Amprenavir Action Pathway (PW127503)